4-(3-(2-propyl-3-hydroxy-4-acetyl)phenoxy)propyloxyphenoxy acetic acid
organism not stated, Comparative Toxicogenomics Database, MeSH C520164

Interactions in context:
- 4-(3-(2-propyl-3-hydroxy-4-acetyl)phenoxy)propyloxyphenoxy acetic acid binds to and results in increased activity of PPARB protein (PMID 18599600, 21113404)
- 4-(3-(2-propyl-3-hydroxy-4-acetyl)phenoxy)propyloxyphenoxy acetic acid binds to and results in increased activity of PPARD protein (PMID 17437057, 18599600)
